Ortholog: thrombospondin 2/3/4/5
KEGG ortholog K04659
Symbol: THBS2S

Pathways:
- Phagosome (map04145)
- PI3K-Akt signaling pathway (map04151)
- Focal adhesion (map04510)
- ECM-receptor interaction (map04512)
- Integrin signaling (map04518)
- Cytoskeleton in muscle cells (map04820)
- Malaria (map05144)
- Human papillomavirus infection (map05165)

Diseases:
- Multiple epiphyseal dysplasia (H00476)
- Pseudoachondroplasia (H00477)
- Familial carpal tunnel syndrome (H00798)
- Ehlers-Danlos syndrome (H00802)
- Intervertebral disc disease (H02539)

Functional classification:
- KEGG Orthology (KO) > Brite Hierarchies > Protein families: genetic information processing > Membrane trafficking
- KEGG Orthology (KO) > Brite Hierarchies > Protein families: signaling and cellular processes > Exosome
- KEGG Orthology (KO) > Brite Hierarchies > Protein families: signaling and cellular processes > Glycosaminoglycan binding proteins
- Membrane trafficking > Endocytosis > Phagocytosis > Opsonins
- Exosome > Exosomal proteins > Exosomal proteins of other body fluids (saliva and urine)
- Exosome > Exosomal proteins > Exosomal proteins of colorectal cancer cells
- Exosome > Exosomal proteins > Exosomal proteins of bladder cancer cells
- Glycosaminoglycan binding proteins > Heparan sulfate / Heparin > Extracellular matrix molecules

Genes in model organisms:
- Homo sapiens (human): COMP, THBS2, THBS3, THBS4
- Mus musculus (house mouse): Comp, Thbs2, Thbs3, Thbs4
- Drosophila melanogaster (fruit fly): Tsp
- Rattus norvegicus (rat): Comp, Thbs4, Thbs2, Thbs3
- Danio rerio (zebrafish): comp, thbs2a, thbs3a, thbs4b, thbs4a, thbs2b, thbs3b

References:
- LaBell TL et al. Thrombospondin II: partial cDNA sequence, chromosome location, and expression of a second member of the thrombospondin gene family in humans. Genomics 12:421-9 (1992) PMID:1559694
- Christopherson KS et al. Thrombospondins are astrocyte-secreted proteins that promote CNS synaptogenesis. Cell 120:421-33 (2005) doi:10.1016/j.cell.2004.12.020
